TUBAL3 (Homo sapiens): relations recorded in Comparative Toxicogenomics Database

TUBAL3 is affected by (-)-epigallocatechin 3-gallate [PMID 31195006]; N(alpha)-methyl-L-tryptophan [PMID 31054353]; Zinc deficiency [PMID 18356318]; aldehyde [PMID 25014914]; benzo[a]pyrene [PMID 27901495]; bisphenol A [PMID 31715268]; butanal [PMID 26079696]; caffeine [PMID 31195006]; clozapine [PMID 34122009]; ivermectin [PMID 32959892]; ochratoxin A [PMID 30763683]; pentanal [PMID 26079696]; propanal [PMID 26079696]; silicon dioxide [PMID 25895662]; sodium arsenite [PMID 29301061].